Stress Response (pathway)

ModelSEED model template for Gram-negative bacteria, version 7. Each reaction is followed by the functional roles that bring it into a model.

H2O + NG,NG-Dimethyl-L-arginine => Citrulline + (CH3)2NH (rxn01819; conditional)
  requires: NG,NG-dimethylarginine dimethylaminohydrolase 1 (EC 3.5.3.18)
H2O + D-O-Phosphoserine => Phosphate + D-Serine (rxn02046; conditional)
  requires: Phosphoserine phosphatase rsbX (EC 3.1.3.3)
NADH + 2 O2 + 2 NO => NAD + H+ + 2 Nitrate (rxn03990; conditional)
  requires: Flavohemoprotein (Hemoglobin-like protein) (Flavohemoglobin) (Nitric oxide dioxygenase) (EC 1.14.12.17) OR Flavohemoglobin / Nitric oxide dioxygenase (EC 1.14.12.17) OR nitric oxide dioxygenase (EC 1.14.12.17)
NADPH + 2 O2 + 2 NO => NADP + H+ + 2 Nitrate (rxn03991; conditional)
  requires: Flavohemoprotein (Hemoglobin-like protein) (Flavohemoglobin) (Nitric oxide dioxygenase) (EC 1.14.12.17) OR Flavohemoglobin / Nitric oxide dioxygenase (EC 1.14.12.17) OR nitric oxide dioxygenase (EC 1.14.12.17)
H2O + 1-dodecanoyl-sn-glycerol 3-phosphate <=> H+ + Glycerol-3-phosphate + ddca (rxn08796; conditional)
  requires: Lysophospholipase (EC 3.1.1.5) OR Lysophospholipase L2 (EC 3.1.1.5)
H2O + 1-tetradecanoyl-sn-glycerol 3-phosphate <=> H+ + Glycerol-3-phosphate + Myristic acid (rxn08797; conditional)
  requires: Lysophospholipase (EC 3.1.1.5) OR Lysophospholipase L2 (EC 3.1.1.5)
H2O + 1-tetradec-7-enoyl-sn-glycerol 3-phosphate => 2 H+ + Glycerol-3-phosphate + tetradecenoate (rxn08798; conditional)
  requires: Lysophospholipase (EC 3.1.1.5) OR Lysophospholipase L2 (EC 3.1.1.5)
H2O + 1-hexadecanoyl-sn-glycerol 3-phosphate <=> 2 H+ + Glycerol-3-phosphate + Palmitate (rxn08799; conditional)
  requires: Lysophospholipase (EC 3.1.1.5) OR Lysophospholipase L2 (EC 3.1.1.5)
H2O + 1-hexadec-9-enoyl-sn-glycerol 3-phosphate <=> 2 H+ + Glycerol-3-phosphate + hexadecenoate (rxn08800; conditional)
  requires: Lysophospholipase (EC 3.1.1.5) OR Lysophospholipase L2 (EC 3.1.1.5)
H2O + 1-octadecanoyl-sn-glycerol 3-phosphate <=> H+ + Glycerol-3-phosphate + ocdca (rxn08801; conditional)
  requires: Lysophospholipase (EC 3.1.1.5) OR Lysophospholipase L2 (EC 3.1.1.5)
H2O + 1-octadec-11-enoyl-sn-glycerol 3-phosphate <=> 2 H+ + Glycerol-3-phosphate + octadecenoate (rxn08802; conditional)
  requires: Lysophospholipase (EC 3.1.1.5) OR Lysophospholipase L2 (EC 3.1.1.5)
H2O + 1-Acyl-sn-glycero-3-phosphoethanolamine dodecanoyl <=> H+ + Glycerophosphoethanolamine + ddca (rxn08803; conditional)
  requires: Lysophospholipase (EC 3.1.1.5) OR Lysophospholipase L2 (EC 3.1.1.5)
H2O + 1-Acyl-sn-glycero-3-phosphoethanolamine tetradecanoyl <=> H+ + Glycerophosphoethanolamine + Myristic acid (rxn08804; conditional)
  requires: Lysophospholipase (EC 3.1.1.5) OR Lysophospholipase L2 (EC 3.1.1.5)
H2O + 1-Acyl-sn-glycero-3-phosphoethanolamine tetradec-7-enoyl <=> H+ + Glycerophosphoethanolamine + tetradecenoate (rxn08805; conditional)
  requires: Lysophospholipase (EC 3.1.1.5) OR Lysophospholipase L2 (EC 3.1.1.5)
H2O + 1-Acyl-sn-glycero-3-phosphoethanolamine hexadecanoyl <=> H+ + Palmitate + Glycerophosphoethanolamine (rxn08806; conditional)
  requires: Lysophospholipase (EC 3.1.1.5) OR Lysophospholipase L2 (EC 3.1.1.5)
H2O + 1-Acyl-sn-glycero-3-phosphoethanolamine hexadec-9-enoyl <=> H+ + Glycerophosphoethanolamine + hexadecenoate (rxn08807; conditional)
  requires: Lysophospholipase (EC 3.1.1.5) OR Lysophospholipase L2 (EC 3.1.1.5)
H2O + H+ + L-2-Lysophosphatidylethanolamine => Glycerophosphoethanolamine + ocdca (rxn08808; conditional)
  requires: Lysophospholipase (EC 3.1.1.5) OR Lysophospholipase L2 (EC 3.1.1.5)
H2O + L-2-Lysophosphatidylethanolamine <=> H+ + Glycerophosphoethanolamine + octadecenoate (rxn08809; conditional)
  requires: Lysophospholipase (EC 3.1.1.5) OR Lysophospholipase L2 (EC 3.1.1.5)
H2O + 1-Acyl-sn-glycero-3-phosphoglycerol dodecanoyl <=> H+ + ddca + Glycerophosphoglycerol (rxn08810; conditional)
  requires: Lysophospholipase (EC 3.1.1.5) OR Lysophospholipase L2 (EC 3.1.1.5)
H2O + 1-Acyl-sn-glycero-3-phosphoglycerol tetradecanoyl <=> H+ + Glycerophosphoglycerol + Myristic acid (rxn08811; conditional)
  requires: Lysophospholipase (EC 3.1.1.5) OR Lysophospholipase L2 (EC 3.1.1.5)
H2O + 1-Acyl-sn-glycero-3-phosphoglycerol tetradec-7-enoyl <=> H+ + Glycerophosphoglycerol + tetradecenoate (rxn08812; conditional)
  requires: Lysophospholipase (EC 3.1.1.5) OR Lysophospholipase L2 (EC 3.1.1.5)
H2O + 1-Acyl-sn-glycero-3-phosphoglycerol hexadecanoyl <=> H+ + Palmitate + Glycerophosphoglycerol (rxn08813; conditional)
  requires: Lysophospholipase (EC 3.1.1.5) OR Lysophospholipase L2 (EC 3.1.1.5)
H2O + 1-Acyl-sn-glycero-3-phosphoglycerol hexadec-9-enoyl <=> H+ + Glycerophosphoglycerol + hexadecenoate (rxn08814; conditional)
  requires: Lysophospholipase (EC 3.1.1.5) OR Lysophospholipase L2 (EC 3.1.1.5)
H2O + 1-Acyl-sn-glycero-3-phosphoglycerol octadecanoyl <=> H+ + ocdca + Glycerophosphoglycerol (rxn08815; conditional)
  requires: Lysophospholipase (EC 3.1.1.5) OR Lysophospholipase L2 (EC 3.1.1.5)
H2O + 1-Acyl-sn-glycero-3-phosphoglycerol octadec-11-enoyl <=> H+ + Glycerophosphoglycerol + octadecenoate (rxn08816; conditional)
  requires: Lysophospholipase (EC 3.1.1.5) OR Lysophospholipase L2 (EC 3.1.1.5)
H2O + 2-dodecanoyl-sn-glycerol 3-phosphate <=> 2 H+ + Glycerol-3-phosphate + ddca (rxn08817; conditional)
  requires: Lysophospholipase (EC 3.1.1.5) OR Lysophospholipase L2 (EC 3.1.1.5)
H2O + 2-tetradecanoyl-sn-glycerol 3-phosphate <=> 2 H+ + Glycerol-3-phosphate + Myristic acid (rxn08818; conditional)
  requires: Lysophospholipase (EC 3.1.1.5) OR Lysophospholipase L2 (EC 3.1.1.5)
H2O + 2-tetradec-7-enoyl-sn-glycerol 3-phosphate => 2 H+ + Glycerol-3-phosphate + tetradecenoate (rxn08819; conditional)
  requires: Lysophospholipase (EC 3.1.1.5) OR Lysophospholipase L2 (EC 3.1.1.5)
H2O + 2-hexadecanoyl-sn-glycerol 3-phosphate <=> 2 H+ + Glycerol-3-phosphate + Palmitate (rxn08820; conditional)
  requires: Lysophospholipase (EC 3.1.1.5) OR Lysophospholipase L2 (EC 3.1.1.5)
H2O + 2-hexadec-9-enoyl-sn-glycerol 3-phosphate <=> 2 H+ + Glycerol-3-phosphate + hexadecenoate (rxn08821; conditional)
  requires: Lysophospholipase (EC 3.1.1.5) OR Lysophospholipase L2 (EC 3.1.1.5)
H2O + 2-octadecanoyl-sn-glycerol 3-phosphate <=> 2 H+ + Glycerol-3-phosphate + ocdca (rxn08822; conditional)
  requires: Lysophospholipase (EC 3.1.1.5) OR Lysophospholipase L2 (EC 3.1.1.5)
H2O + 2-octadec-11-enoyl-sn-glycerol 3-phosphate <=> 2 H+ + Glycerol-3-phosphate + octadecenoate (rxn08823; conditional)
  requires: Lysophospholipase (EC 3.1.1.5) OR Lysophospholipase L2 (EC 3.1.1.5)
H2O + 2-Acyl-sn-glycero-3-phosphoethanolamine dodecanoyl <=> H+ + Glycerophosphoethanolamine + ddca (rxn08838; conditional)
  requires: Lysophospholipase (EC 3.1.1.5) OR Lysophospholipase L2 (EC 3.1.1.5)
H2O + 2-Acyl-sn-glycero-3-phosphoethanolamine tetradecanoyl <=> H+ + Glycerophosphoethanolamine + Myristic acid (rxn08839; conditional)
  requires: Lysophospholipase (EC 3.1.1.5) OR Lysophospholipase L2 (EC 3.1.1.5)
H2O + 2-Acyl-sn-glycero-3-phosphoethanolamine tetradec-7-enoyl => H+ + Glycerophosphoethanolamine + tetradecenoate (rxn08840; conditional)
  requires: Lysophospholipase (EC 3.1.1.5) OR Lysophospholipase L2 (EC 3.1.1.5)
H2O + 2-Acyl-sn-glycero-3-phosphoethanolamine (n-C16:0) <=> H+ + Palmitate + Glycerophosphoethanolamine (rxn08841; conditional)
  requires: Lysophospholipase (EC 3.1.1.5) OR Lysophospholipase L2 (EC 3.1.1.5)
H2O + 2-Acyl-sn-glycero-3-phosphoethanolamine hexadec-9-enoyl <=> H+ + Glycerophosphoethanolamine + hexadecenoate (rxn08842; conditional)
  requires: Lysophospholipase (EC 3.1.1.5) OR Lysophospholipase L2 (EC 3.1.1.5)
H2O + 2-Acyl-sn-glycero-3-phosphoethanolamine (n-C18:0) <=> H+ + Glycerophosphoethanolamine + ocdca (rxn08843; conditional)
  requires: Lysophospholipase (EC 3.1.1.5) OR Lysophospholipase L2 (EC 3.1.1.5)
H2O + 2-Acyl-sn-glycero-3-phosphoethanolamine octadec-11-enoyl <=> H+ + Glycerophosphoethanolamine + octadecenoate (rxn08844; conditional)
  requires: Lysophospholipase (EC 3.1.1.5) OR Lysophospholipase L2 (EC 3.1.1.5)
H2O + 2-Acyl-sn-glycero-3-phosphoglycerol dodecanoyl <=> H+ + ddca + Glycerophosphoglycerol (rxn08845; conditional)
  requires: Lysophospholipase (EC 3.1.1.5) OR Lysophospholipase L2 (EC 3.1.1.5)
H2O + 2-Acyl-sn-glycero-3-phosphoglycerol tetradecanoyl <=> H+ + Glycerophosphoglycerol + Myristic acid (rxn08846; conditional)
  requires: Lysophospholipase (EC 3.1.1.5) OR Lysophospholipase L2 (EC 3.1.1.5)
H2O + 2-Acyl-sn-glycero-3-phosphoglycerol tetradec-7-enoyl => H+ + Glycerophosphoglycerol + tetradecenoate (rxn08847; conditional)
  requires: Lysophospholipase (EC 3.1.1.5) OR Lysophospholipase L2 (EC 3.1.1.5)
H2O + 2-Acyl-sn-glycero-3-phosphoglycerol hexadecanoyl <=> H+ + Palmitate + Glycerophosphoglycerol (rxn08848; conditional)
  requires: Lysophospholipase (EC 3.1.1.5) OR Lysophospholipase L2 (EC 3.1.1.5)
H2O + 2-Acyl-sn-glycero-3-phosphoglycerol hexadec-9-enoyl <=> H+ + Glycerophosphoglycerol + hexadecenoate (rxn08849; conditional)
  requires: Lysophospholipase (EC 3.1.1.5) OR Lysophospholipase L2 (EC 3.1.1.5)
H2O + 2-Acyl-sn-glycero-3-phosphoglycerol octadecanoyl <=> H+ + ocdca + Glycerophosphoglycerol (rxn08850; conditional)
  requires: Lysophospholipase (EC 3.1.1.5) OR Lysophospholipase L2 (EC 3.1.1.5)
H2O + 2-Acyl-sn-glycero-3-phosphoglycerol octadec-11-enoyl <=> H+ + Glycerophosphoglycerol + octadecenoate (rxn08851; conditional)
  requires: Lysophospholipase (EC 3.1.1.5) OR Lysophospholipase L2 (EC 3.1.1.5)
H2O [cytosol] + ATP [cytosol] + Heme [extracellular] => ADP [cytosol] + Phosphate [cytosol] + Heme [cytosol] + H+ [cytosol] (rxn05148; conditional)
  requires: (Heme ABC type transporter HtsABC, permease protein HtsC AND Heme ABC type transporter HtsABC, heme-binding protein AND Heme ABC type transporter HtsABC, permease protein HtsB) OR (ABC transporter involved in cytochrome c biogenesis, ATPase component CcmA AND Cytochrome c-type biogenesis protein CcmD, interacts with CcmCE AND ABC transporter involved in cytochrome c biogenesis, CcmB subunit) OR Predicted transporter accosiated with cytochrome c biogenesis OR Cytochrome c-type biogenesis protein CcmC, putative heme lyase for CcmE OR Hypothetical protein distantly related to putative heme lyase CcmC
H2O [cytosol] + ATP [cytosol] + Choline [extracellular] => ADP [cytosol] + Phosphate [cytosol] + H+ [cytosol] + Choline [cytosol] (rxn05159; conditional)
  requires: Glycine betaine/carnitine/choline ABC transporter, permease protein AND Osmotically activated L-carnitine/choline ABC transporter, substrate-binding protein OpuCC AND Choline transporter, permease protein AND Osmotically activated L-carnitine/choline ABC transporter, ATP-binding protein OpuCA AND Osmotically activated L-carnitine/choline ABC transporter, permease protein OpuCB AND Choline ABC transport system, permease protein OpuBB AND Choline ABC transport system, permease protein OpuBD AND Osmotically activated L-carnitine/choline ABC transporter, permease protein OpuCD AND Choline ABC transport system, choline-binding protein OpuBC AND Choline binding ABC transporter protein ChoX AND Choline ABC transporter, substrate-binding protein AND Choline ABC transporter ATP-binding protein AND Choline ABC transporter permease protein AND Choline ABC transport system, ATP-binding protein OpuBA
H2O [cytosol] + ATP [cytosol] + Carnitine [extracellular] => ADP [cytosol] + Phosphate [cytosol] + H+ [cytosol] + Carnitine [cytosol] (rxn05180; conditional)
  requires: (Osmotically activated L-carnitine/choline ABC transporter, substrate-binding protein OpuCC AND Osmotically activated L-carnitine/choline ABC transporter, ATP-binding protein OpuCA AND Osmotically activated L-carnitine/choline ABC transporter, permease protein OpuCD AND Osmotically activated L-carnitine/choline ABC transporter, permease protein OpuCB) OR (L-carnitine ABC transporter, permease protein AND L-carnitine ABC transporter, ATP-binding protein AND Glycine betaine/carnitine/choline ABC transporter, permease protein AND L-carnitine ABC transporter, substrate-binding protein CaiX)
H2O [cytosol] + ATP [cytosol] + Choline sulfate [extracellular] => ADP [cytosol] + Phosphate [cytosol] + H+ [cytosol] + Choline sulfate [cytosol] (rxn05184; conditional)
  requires: Choline ABC transport system, ATP-binding protein OpuBA AND Osmotically activated L-carnitine/choline ABC transporter, substrate-binding protein OpuCC AND Osmotically activated L-carnitine/choline ABC transporter, ATP-binding protein OpuCA AND Osmotically activated L-carnitine/choline ABC transporter, permease protein OpuCB AND Osmotically activated L-carnitine/choline ABC transporter, permease protein OpuCD
H2O [cytosol] + ATP [cytosol] + crotonobetaine [extracellular] => ADP [cytosol] + Phosphate [cytosol] + H+ [cytosol] + crotonobetaine [cytosol] (rxn05192; conditional)
  requires: Glycine betaine ABC transport system, permease protein OpuAB AND Glycine betaine ABC transport system, glycine betaine-binding protein OpuAC AND Glycine betaine ABC transport system, ATP-binding protein OpuAA (EC 3.6.3.32)
H2O [cytosol] + ATP [cytosol] + Butyro-betaine [extracellular] => ADP [cytosol] + Phosphate [cytosol] + H+ [cytosol] + Butyro-betaine [cytosol] (rxn05193; conditional)
  requires: Glycine betaine ABC transport system, permease protein OpuAB AND Glycine betaine ABC transport system, glycine betaine-binding protein OpuAC AND Glycine betaine ABC transport system, ATP-binding protein OpuAA (EC 3.6.3.32)
L-Glutamine [extracellular] + Na+ [extracellular] <=> L-Glutamine [cytosol] + Na+ [cytosol] (rxn05216; conditional)
  requires: Sodium/glutamine symporter glnT
H2O [cytosol] + ATP [cytosol] + ARSENOBETAINE [extracellular] => ADP [cytosol] + Phosphate [cytosol] + H+ [cytosol] + ARSENOBETAINE [cytosol] (rxn05504; conditional)
  requires: Glycine betaine ABC transport system, permease protein OpuAB AND Glycine betaine ABC transport system, glycine betaine-binding protein OpuAC AND Glycine betaine ABC transport system, ATP-binding protein OpuAA (EC 3.6.3.32)
H+ [extracellular] + ARSENOBETAINE [extracellular] <=> H+ [cytosol] + ARSENOBETAINE [cytosol] (rxn05505; conditional)
  requires: Glycine betaine transporter OpuD